4-methylquinoline (cpd35928) in ModelSEED biochemistry

formula C10H9N, charge 0, mass 143.188; SMILES Cc1ccnc2ccccc12; InChIKey MUDSDYNRBDKLGK-UHFFFAOYSA-N

Synonyms: 4-Lepidine; Cincholepidine; Lepidin; Lepidine; gamma-Methylquinoline; p-Methylquinoline

MetaCyc CPD-15135; ChEBI 48983

Consumed in:
- H2O + Acceptor + 4-methylquinoline <=> Donor-H2 + 4-methylquinolin-2(1H)-one (rxn48100)
- H2O + Sulfur-Acceptors + 4-methylquinoline <=> 2 H+ + Donor-H2 + 4-methylquinolin-2(1H)-one (rxn49722)